One subsystem of Ankrah2021 - Genome scale metabolic model of Drosophila gut microbe Lactobacillus plantarum (BioModels MODEL2002040006), a genome-scale metabolic model of Lactiplantibacillus plantarum: 1 reaction and 2 genes.

1. Glycogen phosphorylase, EC 2.4.1.1
   Glycogen + Phosphate -> D-Glucose 1-phosphate  (cytoplasm)
   Genes: LpDm1_3026 and LpDm1_3025

Subsystem: Glycogen Degradation